MNXR193236: reaction in the MetaNetX namespace

Reaction: glutathione disulfide (MNXM1371191) + (12R)-hydroxy-(5Z,8Z,10E,14Z)-eicosatetraenoate (MNXM13979) + H2O (WATER) = (12R)-hydroperoxy-(5Z,8Z,10E,14Z)-eicosatetraenoate (MNXM13994) + 2 glutathione (MNXM490899)
Mass and charge balanced.

The same reaction in each source database:
- MetaCyc RXN-21584: (12R)-HpETE + 2 glutathione => 12(R)-HETE + glutathione disulfide + H2O
- Rhea 76691: (12R)-hydroperoxy-(5Z,8Z,10E,14Z)-eicosatetraenoate + 2 glutathione = (12R)-hydroxy-(5Z,8Z,10E,14Z)-eicosatetraenoate + glutathione disulfide + H2O
